Renal protein alkylation leading to kidney toxicity
Organism: Homo sapiens. WikiPathways WP5691.
Classified as: kidney disease pathway; kidney tubule cell

Molecular Adverse Outcome Pathway for AOP 258, "Renal protein alkylation leading to kidney toxicity". Key Event nodes and the relationships between them are from AOP-Wiki RDF 97191db (2026-08-01); the green pathway nodes are the molecular pathways mapped to each Key Event and approved in the molAOP Builder (snapshot 2026-08-13).

How the pathway is wired (the order is not curated; it follows the arrows of the diagram):
1. KE244: Alkylation, Protein leads to KE177: Increase, Mitochondrial dysfunction
2. KE177: Increase, Mitochondrial dysfunction -- [Electron transport chain: OXPHOS system in mitochondria]
3. KE177: Increase, Mitochondrial dysfunction -- [Mitochondrial complex I assembly model OXPHOS system]
4. KE177: Increase, Mitochondrial dysfunction -- [Mitochondrial beta-oxidation]
5. KE177: Increase, Mitochondrial dysfunction -- [Mitochondrial carrier deficiency associated with shuttle disturbances]
6. KE177: Increase, Mitochondrial dysfunction -- [Oxidative phosphorylation]
7. KE177: Increase, Mitochondrial dysfunction -- [TCA cycle (aka Krebs or citric acid cycle)]
8. KE177: Increase, Mitochondrial dysfunction leads to KE40: Mitochondrial ATP production, decreased
9. KE40: Mitochondrial ATP production, decreased -- [AMP-activated protein kinase signaling]
10. KE40: Mitochondrial ATP production, decreased -- [Mitochondrial gene expression]
11. KE40: Mitochondrial ATP production, decreased -- [Mitochondrial beta-oxidation]
12. KE40: Mitochondrial ATP production, decreased leads to KE709: Increase, Cytotoxicity (renal tubular cell)
13. KE709: Increase, Cytotoxicity (renal tubular cell) -- [Apoptosis modulation and signaling]
14. KE709: Increase, Cytotoxicity (renal tubular cell) -- [Host-pathogen interaction of human coronaviruses - apoptosis]
15. KE709: Increase, Cytotoxicity (renal tubular cell) leads to KE814: Occurrence, Kidney toxicity

Linked pathways: Mitochondrial beta-oxidation; Mitochondrial gene expression; Apoptosis modulation and signaling; Mitochondrial carrier deficiency associated with shuttle disturbances; AMP-activated protein kinase signaling; Mitochondrial complex I assembly model OXPHOS system; Electron transport chain: OXPHOS system in mitochondria; TCA cycle (aka Krebs or citric acid cycle); Oxidative phosphorylation; Host-pathogen interaction of human coronaviruses - apoptosis
Notes on components:
- [Mitochondrial beta-oxidation]: molAOP Builder mapping: medium confidence, undefined connection; assessment relationship=None, basis=None, specificity=None, coverage=None; approved 2026-05-11T18:35:50.387531
- [Mitochondrial gene expression]: molAOP Builder mapping: high confidence, causative connection; assessment relationship=None, basis=None, specificity=None, coverage=None; approved 2026-02-25T12:29:33.602913
- [Apoptosis modulation and signaling]: molAOP Builder mapping: high confidence, responsive connection; assessment relationship=responsive, basis=likely, specificity=includes, coverage=keysteps; approved 2026-08-11T11:47:32.632106
- [Mitochondrial carrier deficiency associated with shuttle disturbances]: molAOP Builder mapping: medium confidence, causative connection; assessment relationship=None, basis=None, specificity=None, coverage=None; approved 2026-03-01T12:25:08.715823
- [AMP-activated protein kinase signaling]: molAOP Builder mapping: medium confidence, responsive connection; assessment relationship=responsive, basis=likely, specificity=includes, coverage=minor; approved 2026-08-13T12:32:00.095228
- [Mitochondrial complex I assembly model OXPHOS system]: molAOP Builder mapping: high confidence, responsive connection; assessment relationship=None, basis=None, specificity=None, coverage=None; approved 2026-07-29T17:45:03.200664
- [Electron transport chain: OXPHOS system in mitochondria]: molAOP Builder mapping: high confidence, other connection; assessment relationship=bidirectional, basis=known, specificity=includes, coverage=keysteps; approved 2026-07-29T16:51:24.932272
- [TCA cycle (aka Krebs or citric acid cycle)]: molAOP Builder mapping: medium confidence, undefined connection; assessment relationship=None, basis=None, specificity=None, coverage=None; approved 2026-05-11T18:32:08.534730
- [Oxidative phosphorylation]: molAOP Builder mapping: high confidence, other connection; assessment relationship=None, basis=None, specificity=None, coverage=None; approved 2026-07-23T09:05:45.158003
- [Host-pathogen interaction of human coronaviruses - apoptosis]: molAOP Builder mapping: medium confidence, responsive connection; assessment relationship=None, basis=None, specificity=None, coverage=None; approved 2026-02-25T12:29:07.474042
- [Mitochondrial beta-oxidation]: molAOP Builder mapping: high confidence, causative connection; assessment relationship=None, basis=None, specificity=None, coverage=None; approved 2026-03-16T14:14:55.641134
References:
- Martens M et al. (2022) Providing Adverse Outcome Pathways from the AOP-Wiki in a Semantic Web Format to Increase Usability and Accessibility of the Content Appl In Vitro Toxicol. PMID 35388368
- Martens M et al. (2018) Introducing WikiPathways as a Data-Source to Support Adverse Outcome Pathways for Regulatory Risk Assessment of Chemicals and Nanomaterials Front Genet. PMID 30622555